A KEGG ortholog group

[Pathways]
Pathogenic Escherichia coli infection (map05130)

[Functional classification]
KEGG Orthology (KO) > Brite Hierarchies > Protein families: genetic information processing > Ribosome biogenesis
Ribosome biogenesis > Eukaryotic type > Pre-60S particles > Export and cytoplasmic maturation factors

This ortholog is ATP-binding cassette, subfamily F, member 2.
KEGG ortholog K06185
Symbol: ABCF2

[Genes in model organisms]
Homo sapiens (human): ABCF2, ABCF2-H2BK1
Mus musculus (house mouse): Abcf2
Drosophila melanogaster (fruit fly): CG9281
Caenorhabditis elegans (nematode): abcf-2
Saccharomyces cerevisiae (budding yeast): ARB1
Arabidopsis thaliana (thale cress): ABCF1
Rattus norvegicus (rat): Abcf2
Danio rerio (zebrafish): abcf2b, abcf2a
Schizosaccharomyces pombe (fission yeast): SPOM_SPCC825.01, SPOM_SPBC16H5.08C
Oryza sativa japonica (Japanese rice): 4346343, 4347924

[Cross-references]
COG: COG0488
TC: 3.A.1.121.10 3.A.1.121.11

[References]
Dong J et al. The novel ATP-binding cassette protein ARB1 is a shuttling factor that stimulates 40S and 60S ribosome biogenesis. Mol Cell Biol 25:9859-73 (2005) doi:10.1128/MCB.25.22.9859-9873.2005
